HCLS1 (hematopoietic cell-specific Lyn substrate 1)
Signalling relations curated in SPIKE. Organism: Homo sapiens.

Upstream: SYK activates (+) HCLS1 by phosphorylation [Hao 2004, PMID 15166239]
Upstream: LYN activates (+) HCLS1 by phosphorylation [Yamanashi 1993, PMID 7682714]
Upstream: ABL1 activates (+) HCLS1 by phosphorylation [Huang 2008, PMID 18305217] [Colicelli 2010, PMID 20841568]
Interacts with: GRAP (IP) [PMID 16713569]; PEX14 (IP) [PMID 16713569]; SH3YL1 (IP) [PMID 16713569]; CASP3 (IP) [PMID 16713569]; CD79A (IP) [PMID 16713569]; TAGLN2 (IP) [PMID 16713569]; SYNJ1 (IP) [PMID 16713569]; CAP2 (IP) [PMID 16713569]; QKI (IP) [PMID 16713569]; GNL1 (IP) [PMID 16713569]; LIG1 (IP) [PMID 16713569]; LYN (IP) [PMID 15795233, 16713569]; MYO1E (IP) [PMID 16713569]; AAK1 (IP) [PMID 16713569]; CAP1 (IP) [PMID 16713569]; SH2D4A (IP) [PMID 16189514, 16713569]; ACTR2 (IP) [PMID 16713569]; CFTR (Y2H) [PMID 17145710]; MAP4K1 (IP) [PMID 16713569]